Pelargonidin 3-rutinoside-5-glucopyranoside (cpd09276) in ModelSEED biochemistry

formula C33H40O19, charge 0, mass 739.0; SMILES C[C@@H]1OC(OC[C@@H]2OC(Oc3cc4c(OC5O[C@H](CO)[C@@H](O)[C@H](O)[C@H]5O)cc([O-])cc4[o+]c3-c3ccc(O)cc3)[C@@H](O)[C@H](O)[C@H]2O)[C@H](O)[C@H](O)[C@H]1O; InChIKey YTMOEUVNNYCFEO-WHZYSMHESA-N

Synonyms: Pelargonidin 3-O-rutinoside 5-O-beta-D-glucoside; pelargonidin-3-O-rutinoside-5-O-beta-D-glucoside

KEGG C12645; MetaCyc CPD-7148

Formed in:
- UDP-glucose + Pelargonidin 3-O-rutinoside => UDP + H+ + Pelargonidin 3-rutinoside-5-glucopyranoside (rxn04618, EC 2.4.1.116)
- Pelargonidin 3-O-rutinoside + UDP-GLUCOSE => UDP + H+ + Pelargonidin 3-rutinoside-5-glucopyranoside (rxn24469, EC 2.4.1.116)